# HMS1 regulon

Organism: Candida albicans SC5314
Source: YEASTRACT+
Targets: 2792 genes: 172 with DNA binding evidence, 2716 with expression evidence, 96 with both
Sign: positive means that the factor raises the gene's expression

ChIP (direct evidence; PMID 22365851). Strain SC5314. Condition: Geldanamycin. Genes bound (28):
ALG6, ARC18, C1_07660W_A, RPN9, C3_01540W_A, PET111, C3_05290C_A, C3_05300C_A, C3_07030C_A, C6_04120C_A, C6_04300W_A, CR_06570C_A, CR_09060W_A, CR_09590W_A, DIE2, ECM25, GCN4, HAP2, MSB2, PEX11, PMA1, RBT5, RDN5, SEF2, TRY5,
UME6, YCK2, ZCF8

Chip-on-chip (direct evidence; PMID 22365851). Strain SC5314. Condition: Geldanamycin. Genes bound (11):
ALG6, C3_01540W_A, CR_06570C_A, ECM25, GCN4, HAP2, MSB2, PMA1, RDN5, UME6, YCK2

ChIP (direct evidence; PMID 22365851). Strain SC5314. Condition: Control. Genes bound (101):
ACT1, AHP1, ALG6, ATX1, BGL22, C1_04590W_A, C1_05520W_A, C1_05720W_A, C1_06030C_A, C1_06320W_A, C1_07660W_A, C1_09000W_A, C1_09060C_A, CWP419, C1_12280C_A, C1_13240W_A, C2_01820C_A, C2_01930C_A, C2_02920W_A, SNF6, C2_04730W_A, C2_05390C_A, C2_06780C_A, C2_08180C_A, C2_08720W_A,
C2_09880C_A, C2_10170C_A, C3_01070C_A, MNE1, C3_01540W_A, C3_02390W_A, PET111, C3_02620C_A, C3_02720W_A, C3_05290C_A, C3_05360C_A, C3_06700C_A, C4_03920W_A, C4_05160C_A, C4_05330C_A, C5_00390C_A, C5_03300C_A, C5_03950W_A, C5_03970W_A, C6_01560W_A, C6_04070C_A, C6_04100W_A, C6_04180W_A, C7_00790W_A, C7_02670W_A,
C7_03730C_A, CHT3, CR_00600C_A, CR_01440C_A, FRK1, CR_06570C_A, CR_09490W_A, CR_09590W_A, CR_09620C_A, CWH8, DED1, ERG3, ESC4, FCR1, FGR47, FTR1, GAC2, GCN4, GPI1, HAP2, HEM13, HGC1, HGT7, HMS1, HSP70,
IFH1, MED5, MET18, MNN4, MOH1, MSB2, NHP6A, PGA56, PGA59, PGA62, PHO87, PIR1, PMA1, PPS1, RDN5, RPL20B, RPN4, SEF2, SSU81, SUR2, TBP1, TLO13, TOP1, TYE7, UME6,
YWP1

Chip-on-chip (direct evidence; PMID 22365851). Strain SC5314. Condition: Control. Genes bound (75):
ACT1, AHP1, ALG6, ATX1, BGL22, C1_04590W_A, C1_05520W_A, C1_05720W_A, C1_06320W_A, C1_09060C_A, CWP419, C1_13240W_A, C2_01930C_A, C2_02920W_A, SNF6, C2_04730W_A, C2_08720W_A, C2_09880C_A, C2_10170C_A, C3_01540W_A, C3_02390W_A, PET111, C3_02620C_A, C3_02720W_A, C3_05360C_A,
C3_06700C_A, C4_05330C_A, C5_00390C_A, C5_03950W_A, C6_01560W_A, C6_04100W_A, C6_04180W_A, C7_00790W_A, C7_03730C_A, CHT3, CR_01440C_A, FRK1, CR_06570C_A, CR_09490W_A, CR_09620C_A, CWH8, DED1, ERG3, FCR1, FGR47, FTR1, GAC2, GCN4, GPI1, HAP2,
HEM13, HGC1, HGT7, HMS1, HSP70, IFH1, MED5, MNN4, MOH1, MSB2, NHP6A, PGA56, PGA59, PGA62, PIR1, PMA1, PPS1, RPL20B, RPN4, SSU81, SUR2, TBP1, TYE7, UME6, YWP1

Chip-on-chip (direct evidence; PMID 23526879). Strain SC5314. Condition: Control 37oC. Genes bound (68):
ADH1, ADH5, ALS7, GAC1, C1_01710W_A, C1_03870C_A, C1_04580C_A, C1_05150C_A, C1_08340C_A, C1_09320C_A, C1_10360C_A, C1_10850W_A, C1_11320C_A, C1_11850W_A, C1_13250W_A, SKY2, C2_09880C_A, C2_09980W_A, C3_01540W_A, C4_00750C_A, C5_00390C_A, C6_01550C_A, C7_00350C_A, C7_00920C_A, CBP1,
CDR4, CPH2, GPI15, CR_09530C_A, CSR1, ERG251, GAC2, GAL1, GAL102, GIT3, GLK1, GLK4, GRP2, HAP41, HEM13, HGT6, HGT7, HSP21, HXK2, IFD6, LPG20, MDM34, MIG1, MIT1, MSN4,
NCE102, PGA62, PIR1, RBT5, REG1, RIM101, RMT2, RPC31, RPL42, RPN4, SAM2, SCS7, SGS1, SHA3, STP2, STP4, TPS3, TYE7

RT-PCR - wt vs TF mutant (indirect evidence; PMID 22365851). Strain SC5314. Condition: Geldanamycin. Genes positively regulated (4):
HWP1, PEX11, RBT5, UME6

RT-PCR - wt vs TF mutant (indirect evidence; PMID 22365851). Strain SC5314. Condition: Control. Genes positively regulated (1):
UME6

RNA-seq - wt vs TF mutant (indirect evidence; PMID 30596634). Strain SC5314. Condition: Anaerobic growth in Todd-Hewitt at 37.C for 24h. Genes negatively regulated (72):
ACE2, ACH1, ALD5, AOX2, ATF1, ATP2, C1_02890C_A, C1_05160C_A, C1_07490C_A, C1_11320C_A, C1_13100W_A, C2_00750W_A, C2_01690W_A, C2_03110W_A, C2_03170W_A, C2_06930C_A, C2_08100W_A, C3_01950C_A, C3_04740C_A, C3_04840C_A, C4_00080C_A, C4_02930W_A, CPD2, C4_03950C_A, C5_02110W_A,
C6_02210W_A, C6_04420W_A, CDC21, CDC47, CFL2, COQ5, BIO3, CR_04650W_A, CR_04820W_A, CR_05450C_A, CR_07220C_A, CR_10830C_A, CSP1, DUT1, FET31, FMA1, FTR1, FUM12, GAL1, GCV2, HAK1, HAP41, HMO1, HYR1, IDH2,
IDP2, IFR1, LAT1, LPD1, MDH1-1, MTM1, NDE1, PCK1, PDB1, PGA7, PST3, RAD51, RBR1, RBT5, RTA4, SCW11, SNZ1, SOD5, SUT1, TAR1, TRY6, YHB1

RNA-seq - wt vs TF mutant (indirect evidence; PMID 30596634). Strain SC5314. Condition: Anaerobic growth in Todd-Hewitt at 37.C for 24h. Genes positively regulated (120):
ALP1, ALS2, ALS4, ALS9, ARP4, AYR2, BLP1, BRG1, C1_04590W_A, C1_06000W_A, C1_08350C_A, C1_10140C_A, C2_02220C_A, C2_09820W_A, C3_00360W_A, C3_01180C_A, C3_01540W_A, C3_05450C_A, C3_06860C_A, SMF11, C4_01240C_A, C4_05250W_A, MNN46, C5_04940W_A, C5_04980W_A,
C6_00250W_A, C6_00290W_A, C6_00380C_A, C6_00390W_A, C6_00640C_A, C6_00760W_A, C6_00800C_A, C6_00810C_A, C6_01210W_A, C6_01360W_A, C6_01420C_A, C6_01450C_A, C6_02020C_A, C6_02030C_A, C6_02150C_A, C6_02160W_A, C6_02190C_A, C6_02200C_A, C6_02330W_A, C6_02490C_A, C6_02580W_A, C6_03600C_A, C7_03560W_A, CAN2, CAN3,
CAT1, CBP1, CRH11, CR_00310C_A, CR_02270C_A, CR_02570C_A, CR_04220C_A, CR_07680C_A, CR_08880C_A, CZF1, DAG7, DAK2, DEF1, DOT5, ENA2, FAV2, FBA1, FGR17, FLO8, FMP27, FRP6, GCA1, GCA2, GLC3, GRF10,
GSY1, HEM13, HGT6, HPD1, HSP21, IFA14, IFD6, IFE2, ILV5, LEU1, LEU4, LPG20, MAL2, MDR1, MET3, NAG3, NAG4, NAT4, NTH1, ORF298, OYE2, OYE23, PBR1, PCL1, PDC11,
PEP3, PGA10, PGA18, PGA23, PGK1, PIR1, PRA1, PTR22, RAV2, RBT4, RNR22, RSN1, SAP10, SKN2, SNG3, SOU1, XYL2, YWP1, C2_08300C_A, C1_06140C_A

RNA-seq analysis - WT vs TF Deletion (indirect evidence; PMID 32094252). Strain SC5314. Condition: Grown in Todd-Hewitt broth in an anaerobic chamber at 37°C for 24 hours. Transcription factor gene deletion. Genes positively regulated (1329):
AAH1, ABC1, ACF2, ADO1, AGO1, AGP2, AHA1, AHR1, ALG11, ALG2, ALG6, ALK6, ALK8, ALP1, ALS2, ALS4, ALS9, AMO2, ANT1, APA2, ARC18, ARE2, ARF1, ARG3, ARG5,6,
ARO3, ARO80, ARP4, ARP9, ARV1, ASC1, ASG1, ASR2, ATC1, ATM1, ATO6, ATP9, AXL1, AXL2, AYR2, BAT21, BAT22, BCK1, BCR1, BFA1, BGL2, BLP1, BMT4, BMT6, BMT7,
BMT8, BMT9, BOI2, BPH1, BRG1, BUD5, BUR2, C1_00200C_A, C1_00210C_A, C1_00310W_A, C1_00420W_A, C1_00530C_A, C1_00630W_A, C1_00790W_A, GEM1, TRI1, C1_01130W_A, C1_01150C_A, C1_01220C_A, HOT1, C1_01460W_A, C1_01490W_A, C1_01510W_A, C1_01750W_A, C1_02020W_A,
C1_02090C_A, ATG5, C1_02220C_A, C1_02430C_A, C1_02440C_A, C1_02470W_A, C1_02720W_A, C1_02800W_A, C1_02830W_A, C1_03120W_A, C1_03400W_A, C1_03410W_A, C1_03630W_A, C1_03690W_A, C1_03750W_A, C1_03870C_A, C1_03920C_A, C1_04220C_A, C1_04560W_A, C1_04590W_A, C1_04700C_A, C1_04840C_A, C1_04850C_A, C1_04960C_A, C1_05150C_A,
C1_05540C_A, C1_05730W_A, C1_05800C_A, C1_06000W_A, SKY1, C1_06160W_A, C1_06190C_A, C1_06270W_A, C1_06350W_A, C1_06400C_A, C1_06500W_A, C1_06560W_A, C1_06590C_A, C1_06660W_A, KIN28, C1_06870C_A, C1_07050C_A, RTT102, C1_07220W_A, C1_07400C_A, C1_07560W_A, C1_07640C_A, C1_07690C_A, C1_07990C_A, C1_08040W_A,
SFH1, C1_08240C_A, C1_08340C_A, C1_08350C_A, C1_08760W_A, C1_08770W_A, C1_08800W_A, C1_09000W_A, C1_09110W_A, C1_09220W_A, C1_09280W_A, C1_09320C_A, C1_09390W_A, C1_09520C_A, C1_09540W_A, C1_09550W_A, C1_09610W_A, C1_09650W_A, C1_10090C_A, C1_10110W_A, C1_10140C_A, C1_10170W_A, C1_10310W_A, C1_10360C_A, C1_10410W_A,
C1_10420C_A, C1_10520W_A, C1_10630C_A, TCB1, C1_10820C_A, C1_10910C_A, C1_11020W_A, C1_11080W_A, C1_11200W_A, C1_11290W_A, C1_11370C_A, C1_11430W_A, C1_11610C_A, C1_11620W_A, C1_11770C_A, C1_11780W_A, C1_11800C_A, C1_11850W_A, C1_11890W_A, C1_11910W_A, C1_11930W_A, C1_12000C_A, C1_12430W_A, C1_12710C_A, C1_12920C_A,
C1_13040C_A, C1_13270W_A, C1_13820C_A, C1_14190C_A, C1_14630C_A, PRP18, C2_00490W_A, C2_00510W_A, C2_00550W_A, C2_00770W_A, C2_00880W_A, C2_00890W_A, C2_01040W_A, C2_01220W_A, C2_01680C_A, C2_01750C_A, C2_01760C_A, C2_01820C_A, C2_01930C_A, C2_01960C_A, C2_02040W_A, C2_02150C_A, C2_02190C_A, C2_02220C_A, C2_02260W_A,
C2_02420C_A, C2_02500W_A, C2_02520W_A, C2_02580W_A, BNA32, C2_02660W_A, C2_02700C_A, MUD2, C2_02910W_A, C2_02920W_A, C2_02930C_A, BNA31, C2_03260W_A, C2_03340W_A, MNN42, MNN41, C2_03830W_A, C2_04000C_A, C2_04130W_A, RIM111, CWR1, C2_04380C_A, C2_04500W_A, C2_04670W_A, C2_05330C_A,
C2_05380W_A, C2_05390C_A, C2_05400W_A, C2_05580W_A, C2_05810W_A, C2_05860C_A, C2_05910W_A, C2_05990C_A, PPX1, C2_06280C_A, C2_06320W_A, C2_06430C_A, C2_06660W_A, C2_06750C_A, C2_06770W_A, C2_06790W_A, C2_06800C_A, HSH49, C2_07080C_A, C2_07110C_A, C2_07180W_A, C2_07250C_A, C2_07280W_A, C2_07360W_A, C2_07390C_A,
C2_07420W_A, C2_07630C_A, C2_07640W_A, C2_07860W_A, C2_08330W_A, C2_08390W_A, C2_08450W_A, C2_08530C_A, C2_08540C_A, C2_08630C_A, C2_08660C_A, C2_08720W_A, C2_09710C_A, C2_09820W_A, C2_09860C_A, C2_09880C_A, C2_09960W_A, C2_10050W_A, C2_10300C_A, MIG2, C3_00160C_A, C3_00230C_A, C3_00300W_A, C3_00310C_A, C3_00360W_A,
C3_00380C_A, C3_00390W_A, C3_00530C_A, C3_00610W_A, C3_00890C_A, NDU1, C3_01180C_A, C3_01190C_A, C3_01220W_A, C3_01230C_A, C3_01420C_A, C3_01540W_A, C3_01620W_A, PAL1, C3_01900C_A, PSP2, C3_02340W_A, C3_02360C_A, C3_02410C_A, C3_02570W_A, C3_02580C_A, C3_02690C_A, C3_02770C_A, C3_02790W_A, C3_02890C_A,
C3_03410C_A, C3_03470W_A, C3_03670W_A, C3_03760W_A, C3_04260W_A, C3_04410C_A, C3_04420W_A, C3_04510W_A, C3_04650W_A, C3_04690C_A, C3_04750W_A, C3_05060W_A, C3_05090C_A, C3_05110W_A, C3_05290C_A, C3_05320W_A, C3_05360C_A, C3_05380W_A, C3_05400C_A, C3_05450C_A, C3_05550C_A, C3_05820W_A, C3_05880C_A, C3_05900W_A, C3_06040W_A,
C3_06140W_A, C3_06150W_A, C3_06170C_A, C3_06270C_A, C3_06290W_A, C3_06660C_A, C3_06860C_A, C3_06920W_A, C3_07070C_A, C3_07110W_A, C3_07140C_A, C3_07350W_A, C3_07450C_A, C3_07490W_A, C3_07570C_A, C3_07670W_A, HIR3, C4_00260W_A, C4_00290C_A, C4_00590C_A, C4_00700C_A, C4_00950C_A, SMF11, C4_01090C_A, C4_01230C_A,
C4_01240C_A, C4_01470W_A, C4_01650C_A, C4_01660W_A, C4_01760W_A, C4_01780C_A, C4_01830C_A, C4_01860C_A, C4_02080W_A, GPI14, C4_02110W_A, C4_02150C_A, C4_02330C_A, C4_02860W_A, C4_03050C_A, C4_03300C_A, C4_03310C_A, C4_03530W_A, C4_03600C_A, C4_03850W_A, C4_03960W_A, C4_04110W_A, C4_04280C_A, SAK1, C4_04510W_A,
C4_04560C_A, C4_04620C_A, C4_04950W_A, C4_05220C_A, C4_05250W_A, C4_05340W_A, SEG1, C4_05870C_A, C4_05900C_A, C4_06160W_A, C4_06280C_A, C4_06370C_A, C4_06440C_A, C4_06470W_A, C4_06620C_A, C4_06660W_A, C4_06670W_A, C4_06710W_A, C4_06740C_A, C4_06940C_A, MNN46, C4_07160W_A, C4_07170C_A, C5_00610C_A, C5_01090C_A,
C5_01220W_A, C5_01430C_A, C5_01530C_A, C5_01590W_A, C5_01960C_A, OPY1, C5_02690W_A, SNU66, C5_03030W_A, C5_03040W_A, RUT1, C5_03100C_A, C5_03120W_A, C5_03170C_A, C5_03440W_A, C5_03480C_A, C5_03490C_A, C5_03510C_A, C5_03550W_A, C5_03670C_A, C5_03780C_A, C5_03810C_A, C5_03830C_A, C5_03840W_A, C5_03940C_A,
C5_04150C_A, C5_04170W_A, C5_04180W_A, C5_04320C_A, C5_04540C_A, C5_04610W_A, C5_04940W_A, C5_04980W_A, C5_05130C_A, C5_05150C_A, PSY4, C6_00080C_A, C6_00090W_A, C6_00170C_A, C6_00180C_A, C6_00190W_A, C6_00210W_A, C6_00230W_A, C6_00240C_A, C6_00250W_A, C6_00260W_A, C6_00290W_A, C6_00310W_A, OCT1, C6_00360C_A,
C6_00380C_A, C6_00390W_A, C6_00400C_A, C6_00430C_A, C6_00500C_A, C6_00520W_A, SME1, C6_00540W_A, C6_00560W_A, C6_00630W_A, C6_00640C_A, C6_00660C_A, C6_00680C_A, C6_00690W_A, C6_00700C_A, C6_00710W_A, C6_00730W_A, C6_00760W_A, C6_00770C_A, C6_00800C_A, C6_00810C_A, GPX31, C6_00890W_A, AIP5, C6_00930C_A,
C6_00980C_A, AEP1, C6_01040C_A, C6_01050W_A, C6_01080C_A, C6_01090C_A, C6_01120C_A, C6_01200W_A, C6_01210W_A, C6_01220C_A, C6_01300W_A, C6_01330C_A, C6_01340C_A, C6_01350W_A, C6_01360W_A, C6_01370W_A, C6_01380C_A, C6_01400W_A, C6_01420C_A, C6_01450C_A, C6_01460C_A, C6_01470W_A, C6_01480W_A, C6_01490C_A, PMP1,
C6_01540C_A, C6_01550C_A, C6_01560W_A, C6_01590W_A, C6_01620W_A, GBU1, C6_01750C_A, C6_01850W_A, C6_01870C_A, C6_01880W_A, C6_01890C_A, C6_01920C_A, C6_01950C_A, C6_01960W_A, C6_01980C_A, C6_02020C_A, C6_02030C_A, SLM2, C6_02090C_A, CMI1, C6_02110W_A, C6_02140W_A, C6_02150C_A, C6_02160W_A, C6_02180W_A,
C6_02190C_A, C6_02200C_A, C6_02230W_A, C6_02250W_A, C6_02280W_A, C6_02290C_A, C6_02300C_A, C6_02310W_A, C6_02330W_A, C6_02350C_A, C6_02370C_A, C6_02380W_A, C6_02410W_A, C6_02420W_A, C6_02430W_A, C6_02450W_A, C6_02460C_A, C6_02470W_A, C6_02480W_A, C6_02490C_A, C6_02530C_A, C6_02540C_A, C6_02550W_A, C6_02560W_A, C6_02580W_A,
C6_02620C_A, VPS9, C6_02640C_A, C6_02660C_A, C6_02680W_A, C6_02690C_A, C6_02720C_A, C6_02790C_A, C6_02800W_A, C6_02810C_A, C6_02880W_A, C6_02900C_A, C6_02930W_A, C6_02940C_A, C6_02950C_A, C6_02960W_A, C6_02970C_A, C6_02990W_A, C6_03000C_A, C6_03040C_A, C6_03050C_A, C6_03110C_A, C6_03180C_A, EMF1, C6_03210C_A,
C6_03220W_A, C6_03240W_A, C6_03260W_A, C6_03280W_A, C6_03290W_A, C6_03300C_A, C6_03310W_A, C6_03320W_A, C6_03330C_A, C6_03360C_A, C6_03370W_A, C6_03380W_A, C6_03390W_A, C6_03420W_A, C6_03430C_A, C6_03440W_A, C6_03460W_A, C6_03520C_A, C6_03530C_A, C6_03540W_A, C6_03550C_A, CCZ1, C6_03600C_A, C6_03730C_A, C6_03800C_A,
PHO80, C6_03820C_A, C6_03880W_A, C6_03910C_A, C6_04050W_A, C6_04060W_A, C6_04070C_A, C6_04080W_A, C6_04100W_A, C6_04110W_A, C6_04120C_A, C6_04140C_A, C6_04180W_A, C6_04190C_A, C6_04230W_A, C6_04240W_A, C6_04260C_A, C6_04280W_A, C6_04290W_A, C6_04300W_A, C6_04320C_A, C6_04340W_A, C6_04370W_A, C6_04440C_A, C6_04450W_A,
C6_04480C_A, C6_04510C_A, C6_04530C_A, C6_04550C_A, C6_04650W_A, C7_00230W_A, C7_00260C_A, C7_00420C_A, C7_00450C_A, C7_00610C_A, C7_00850W_A, C7_00880C_A, C7_00910C_A, C7_00920C_A, C7_01150W_A, MDM12, C7_01430C_A, C7_01490W_A, C7_01570C_A, C7_01650W_A, C7_01680C_A, C7_01940C_A, C7_02600C_A, C7_02610C_A, C7_02630W_A,
C7_02660C_A, C7_02850W_A, C7_03030W_A, C7_03280C_A, C7_03370C_A, C7_03480W_A, C7_03560W_A, C7_03580C_A, C7_03620C_A, C7_03690W_A, C7_03780C_A, C7_04080C_A, C7_04090C_A, ENV7, C7_04210C_A, CAF16, CAG1, CAN1, CAN2, CAN3, CAP4, CAT1, CAT8, CBF1, CBP1,
CCC1, CCP1, CCR4, CDC14, CDC19, CDC20, CDC27, CDC34, CDC37, CDC39, CDC43, CDC45, CDC50, CDC55, CDR1, CDR4, CDS1, CHC1, CHL4, CHS3, CHT3, CHT4, CIC1, CIP1, CIRT4B,
CLB2, CLN3, CMK1, CMK2, CMP1, COX15, CPA1, CPA2, CPH2, CPP1, CRH11, CRH12, CRL1, CRP1, CR_00310C_A, CR_00370W_A, CR_00420W_A, CR_00750C_A, CR_01020C_A, PRP40, TAF10, CR_01340W_A, NNF1, CR_01810C_A, CR_02260C_A,
CR_02270C_A, CR_02410W_A, CR_02460W_A, CR_02570C_A, CR_02590C_A, CR_02630C_A, CR_02770C_A, ATG13, CR_02960W_A, CR_03020C_A, DOM34, CR_03240C_A, VHT1, CR_03410W_A, CR_03510W_A, CR_03560W_A, CR_03580C_A, CR_03700C_A, CR_03710C_A, CR_03730C_A, CR_03760W_A, CR_03840C_A, CR_03860C_A, TAF12L, CR_04220C_A,
CR_04450C_A, INO80, CR_04760C_A, CR_04770C_A, SAP155, CR_05440W_A, CR_05710C_A, CR_05750W_A, CR_05760C_A, CR_05840W_A, CR_06030C_A, CR_06140W_A, CR_06270W_A, CR_06570C_A, CR_06620W_A, CR_06790C_A, CR_07030C_A, CR_07140C_A, CR_07160C_A, CR_07470W_A, CR_07480W_A, CR_07680C_A, CR_07830C_A, CR_07840C_A, CR_08620C_A,
CR_08650C_A, CR_08880C_A, CR_08920W_A, CR_09090C_A, CR_09140C_A, CR_09350C_A, CR_09500C_A, CR_09580C_A, CR_09590W_A, CR_09620C_A, CR_09700W_A, CR_09830W_A, GNP2, CR_10000C_A, CR_10200W_A, CR_10510W_A, CR_10630W_A, CSH1, CST5, CTA1, CTA24, CTA4, CTA9, CTM1, CUP9,
CYR1, CYS3, CZF1, DAC1, DAG7, DAK2, DAL1, DAL8, DAL81, DBR1, DED1, DEF1, DES1, DFG5, DOT5, DPM2, DPP3, DSL1, DUR32, EAF6, EBP1, ECM21, ECM331, EMC9, EMP46,
ENA2, ENA21, ENO1, ERD1, ERG1, ERG11, ERG3, ESA1, EXO84, FAA2, FAA2-1, FAA21, FAT1, FAV1, FAV2, FAV3, FBA1, FCA1, FCR1, FCR3, FCY2, FCY23, FET3, FET34, FGR10,
FGR13, FGR17, FGR22, FGR23, FGR47, FGR51, FLC1, FLC2, FLO8, FMP27, FMP45, FOX2, FPG1, FRE3, FRP6, FTR2, FUN31, GAC2, GAP1, GAP2, GAP4, GAP5, GAP6, GAT1, GCA1,
GCA2, GCF1, GCN2, GCN4, GCV1, GDA1, GDS1, GLC3, GLE2, GLK1, GLK4, GLN1, GLN3, GLT1, GNP1, GNP3, GPD1, GPD2, GPH1, GPI1, GPM1, GPM2, GPX1, GPX2, GPX3,
GRF10, GRP1, GRP2, GRR1, GST3, GSY1, GTT11, GUT2, GZF3, HAC1, HAL21, HAL22, HAT1, HAT2, HBR2, HEM13, HEM14, HEX3, HGC1, HGT10, HGT18, HGT19, HGT5, HGT6, HIP1,
HIR1, HIS1, HMS1, BIO5, HOC1, HOM2, HOM3, HOM6, HPD1, HRQ2, HRR25, HRT1, HSK3, HSM3, HSP21, HSP30, HWP1, HXK1, HXK2, HXT5, HYR3, IDP1, IFA14, IFA4, IFD6,
IFE2, IFF4, IFG3, IHD2, ILV2, ILV3, ILV5, ILV6, IPK1, IPL1, IRO1, ISA1, ISY1, JAB1, KAR5, KIS2, KRE1, KRE6, KRE9, LAC1, LAG1, LAP3, LAP4, LCB4, LEU1,
LEU2, LEU4, LEU42, LIG4, LIP1, LIP4, LIP6, LMO1, LPG20, LYS1, LYS12, LYS14, LYS142, LYS144, LYS22, LYS4, LYS9, MAC1, MAE1, MAL2, MCA1, MDR1, MEA1, MED10, MED19,
MED5, MED7, MED9, MET14, MET16, MET3, MET4, MLP1, MNN1, MNN12, MNN14, MNN15, MNN45, MNT4, MOB1, MODF, MPT5, MRF1, MRR1, MRT4, MSH3, MTW1, MUP1, NAB3, NAG1,
NAG3, NAG4, NAM2, NAR1, NAT4, NAT5, NCR1, NDT80, NIF3, NIP7, NIT2, NOC4, NOG2, NOP5, NOP8, NOT5, NRG1, NTH1, NUP159, NUP49, NUP82, OAC1, OFD1, OLE1, OPI1,
OPT2, OPT6, OPT7, OPT8, OPY2, ORF298, OSH3, OSM1, OXR1, OYE2, OYE23, OYE32, PAD1, PAN3, PBP2, PBR1, PCL1, PCL7, PDC11, PDC12, PDE1, PDE2, PDR16, PDX3, PEA2,
PEP3, PET127, PEX1, PEX11, PEX22, PEX4, PEX6, PEX7, PFK1, PFK2, PFK26, PGA1, PGA10, PGA13, PGA18, PGA23, PGA25, PGA32, PGA41, PGA52, PGA54, PGA60, PGA61, PGI1, PGK1,
PGM2, PHHB, PHR1, PIR1, PKH3, PLC2, PNC1, PNG2, POL5, POL93, POP2, POP4, POX1, PRA1, PRB1, PRM1, PRN3, PRN4, PRO1, PRP22, PRP42, PRP45, PSA2, PSF2, PTH2,
PTK2, PTP2, PTP3, PTR22, PUT4, QDR1, QDR3, RAC1, RAD10, RAD18, RAD52, RAM2, RAS2, RAV2, RBF1, RBR3, RBT4, RCN1, RFG1, RGS2, RHB1, RHO2, RHR2, RIC1, RIM11,
RIM20, RIM8, RIM9, RLM1, RME1, RNH1, RNR22, ROA1, ROB1, ROT1, RPL10A, RPL23A, RPL25, RPL32, RPS13, RPS21B, RPS42, RRD1, RRNL, RSN1, RSP5, RTF1, RTG1, RTS1, RTT101,
RVS162, RVS167, RXT3, SAL6, SAM37, SAM4, SAP1, SAP10, SAP7, SAP8, SBA1, SCH9, SCT1, SDC1, SDS22, SEC12, SEC2, SEC20, SEC27, SEC34, SEC5, SEC8, SEC9, SFI1, SFL1,
SFL2, SGA1, SGO1, SHE3, SHM2, SIN3, SIW14, SKI8, SKN2, SLD1, SLY41, SMI1, SNF4, SNG3, SNG4, SNU114, SOK1, SOU1, SOU2, SPB1, SPO7, SPR28, SPT23, SRO77, SSN3,
SSN6, SSN8, SSP96, SSR1, SSU81, STE4, STE50, STN1, STP1, STP2, STR2, STV1, SUC1, SUR2, SWD3, SWI1, TAF14, TAF4, TBF1, TCC1, TDH3, TEA1, TEC1, TEL1, TES1,
TFB3, TFC4, THI13, THI20, THI4, THI6, THR1, THR4, TIF3, TIM21, TLG2, TLO10, TLO34, TLO9, TNA1, TOP1, TPI1, TPK2, TPO3, TPS1, TPS3, TRA1, TRP5, TRY5, TSM1,
TSR1, TUS1, UAP1, UBA2, UBA4, UCF1, UGA1, UGA11, UGA3, UGA32, UGA4, UGA6, UGT51C1, ULP2, UME1, UME6, UPC2, URA1, URA3, UTP22, UTR2, VPS11, VPS15, VPS16, VPS22,
VPS34, VPS41, VPS51, VRG4, WAR1, WSC2, XOG1, XYL2, YAK1, YBP1, YHB4, YHB5, YHM1, YKE2, YPD1, YTA6, YWP1, ZCF10, ZCF18, ZCF24, ZCF27, ZCF31, ZCF32, ZCF35, ZCF5,
ZCF8, ZCF9, ZRT2, ZSF1

RNA-seq analysis - WT vs TF Deletion (indirect evidence; PMID 32094252). Strain SC5314. Condition: Grown in Todd-Hewitt broth in an anaerobic chamber at 37°C for 24 hours. Transcription factor gene deletion. Genes negatively regulated (1384):
AAP1, AAT1, ABG1, ABP1, ABP2, ACB1, ACE2, ACH1, ACO1, ACP1, ACP12, ACS2, ACT1, ADE12, ADE13, ADE8, ADH3, ADR1, AFG1, AFG3, VIP1, AGA1, AGE1, AGM1, AKL1,
ALD5, ALD6, ALI1, ALO1, ALS1, ALS3, ALT1, AMN1, AMO1, AOX2, ARA1, ARF2, ARG1, ARL1, ARL3, ARO1, ARO8, ARO9, ARP8, ARR3, ARX1, ASH1, ASN1, ASR3, ATF1,
ATP1, ATP14, ATP16, ATP17, ATP18, ATP19, ATP2, ATP20, ATP3, ATP4, ATP5, ATP7, BFR1, BLM3, BMS1, BMT5, BUD21, BUD23, C1_00020C_A, C1_00030C_A, C1_00410C_A, C1_00450C_A, C1_00460W_A, C1_00510W_A, C1_00580W_A,
C1_00700W_A, C1_00860W_A, C1_00880W_A, C1_01010W_A, C1_01040W_A, C1_01090C_A, C1_01290C_A, C1_01300W_A, C1_01580W_A, C1_01620C_A, C1_01680C_A, C1_01720C_A, C1_01840C_A, C1_02000W_A, C1_02650W_A, PMP5, C1_02760W_A, C1_02770W_A, C1_02780W_A, C1_02890C_A, C1_02960C_A, C1_03150C_A, C1_03270W_A, C1_03280W_A, C1_03370W_A,
C1_03540C_A, C1_03720C_A, C1_03790C_A, CIS308, C1_03940W_A, C1_03990W_A, IFD1, C1_04110W_A, RPN13, C1_04270C_A, C1_04280C_A, C1_04360C_A, C1_04370C_A, C1_04490W_A, C1_04600C_A, C1_04820C_A, C1_04930C_A, C1_04980C_A, C1_05160C_A, C1_05180C_A, C1_05190C_A, C1_05200C_A, C1_05210C_A, C1_05230W_A, C1_05250W_A,
C1_05270C_A, C1_05380C_A, C1_05400C_A, C1_05490C_A, C1_05520W_A, C1_05550C_A, C1_05630C_A, C1_05790W_A, C1_05900W_A, C1_05950C_A, QCR10, C1_06070W_A, C1_06600W_A, C1_06620C_A, C1_06630W_A, C1_06640C_A, C1_06750W_A, C1_06770W_A, C1_06840C_A, C1_06920C_A, C1_06970C_A, C1_06980C_A, C1_07060C_A, C1_07100C_A, C1_07150W_A,
C1_07340W_A, C1_07480C_A, C1_07490C_A, C1_07810C_A, C1_07850C_A, C1_07860W_A, C1_07920W_A, C1_07980C_A, NUO4, C1_08080C_A, OSH2, C1_08490W_A, C1_08610C_A, C1_08680C_A, C1_08690W_A, C1_08730W_A, C1_08820C_A, C1_08900W_A, C1_08920W_A, C1_08930C_A, C1_08960W_A, C1_09020W_A, C1_09210C_A, C1_09240C_A, C1_09470C_A,
C1_09620C_A, RFA3, C1_09770W_A, HNV1, C1_10060C_A, C1_10340W_A, C1_10470W_A, C1_10620W_A, C1_10750C_A, C1_11000C_A, C1_11150W_A, C1_11160C_A, C1_11260C_A, C1_11320C_A, C1_11510C_A, CIS312, C1_11760C_A, C1_11860W_A, C1_11880W_A, C1_12090C_A, C1_12240C_A, C1_12250C_A, C1_12280C_A, C1_12470W_A, C1_12740W_A,
C1_12760W_A, RIB7, C1_13060C_A, C1_13100W_A, C1_13130C_A, C1_13180W_A, C1_13250W_A, CGA1, C1_13370W_A, C1_13500C_A, C1_13650C_A, C1_13720W_A, C1_13750C_A, SMF13, ZMS1, C1_14060W_A, C1_14080W_A, C1_14090W_A, C1_14310W_A, C1_14320C_A, LSM5, C1_14450C_A, RPN11, C1_14500C_A, C1_14520W_A,
C1_14530W_A, CIS301, C2_00350W_A, C2_00400C_A, C2_00410C_A, C2_00600C_A, C2_00640W_A, C2_00700W_A, C2_00750W_A, C2_00760C_A, C2_00900W_A, C2_00940W_A, C2_01030W_A, C2_01070W_A, C2_01160W_A, C2_01310W_A, RPN9, C2_01630W_A, C2_01660C_A, C2_01690W_A, C2_01730W_A, C2_01740C_A, ZRT3, C2_02270C_A, C2_02280W_A,
C2_02310W_A, C2_02330W_A, C2_02390W_A, C2_02550C_A, C2_02670C_A, C2_03000C_A, C2_03020C_A, C2_03110W_A, C2_03130W_A, C2_03170W_A, C2_03210W_A, C2_03500W_A, C2_03560C_A, C2_03950W_A, C2_03970W_A, C2_04070C_A, C2_04080W_A, C2_04100W_A, C2_04170C_A, C2_04180C_A, C2_04490W_A, C2_04570W_A, C2_04620W_A, C2_04790C_A, C2_04830W_A,
C2_04960C_A, C2_05020W_A, C2_05050C_A, C2_05290C_A, C2_05300C_A, C2_05480C_A, C2_05510C_A, C2_05670C_A, OSH4, C2_05750W_A, C2_05760C_A, YHC1, C2_06440C_A, C2_06610C_A, C2_06890C_A, C2_06930C_A, C2_07140W_A, C2_07190C_A, C2_07410W_A, C2_07540W_A, C2_07550W_A, C2_07580W_A, C2_07680W_A, C2_07800W_A, C2_07840W_A,
C2_07910C_A, C2_08100W_A, C2_08380C_A, C2_08510W_A, C2_08580W_A, C2_08620W_A, C2_08650W_A, C2_08830W_A, C2_08900W_A, RPN12, C2_09030W_A, C2_09040W_A, C2_09050C_A, C2_09100C_A, C2_09160W_A, C2_09290W_A, C2_09480W_A, C2_09570C_A, C2_09610W_A, C2_09630C_A, C2_09650W_A, C2_09760W_A, C2_09780C_A, COE1, C2_09810C_A,
C2_09830C_A, C2_10000C_A, C2_10010C_A, C2_10020C_A, C2_10160W_A, C2_10170C_A, C2_10200W_A, C2_10320C_A, C2_10470C_A, C2_10600W_A, C2_10670W_A, C2_10700C_A, C2_10740C_A, C2_10800W_A, C2_10820C_A, C2_10830W_A, C2_10860C_A, C3_00010C_A, C3_00030C_A, C3_00050C_A, C3_00170C_A, C3_00400C_A, C3_00450C_A, C3_00470W_A, C3_00590W_A,
C3_00840C_A, C3_01090W_A, C3_01120W_A, C3_01150C_A, C3_01280W_A, C3_01310W_A, C3_01610W_A, C3_01690W_A, C3_01740C_A, C3_01780C_A, C3_01850W_A, PMP3, C3_01940C_A, C3_01950C_A, C3_02010C_A, C3_02040C_A, C3_02190C_A, C3_02270W_A, C3_02290W_A, C3_02390W_A, C3_02620C_A, C3_02710W_A, C3_02880W_A, C3_02930W_A, C3_03130C_A,
C3_03190C_A, C3_03270W_A, MSL5, C3_03340C_A, C3_03460C_A, C3_03570C_A, C3_03920W_A, C3_04040W_A, QCR6, C3_04100W_A, C3_04120C_A, C3_04150W_A, C3_04210W_A, C3_04310C_A, C3_04330C_A, SNU13, C3_04450C_A, C3_04730C_A, C3_04740C_A, C3_04790W_A, C3_04810C_A, C3_04840C_A, C3_04870W_A, C3_05250C_A, C3_05280C_A,
C3_05330C_A, C3_05410W_A, C3_06050C_A, C3_06160C_A, C3_06390W_A, C3_06400C_A, C3_06560W_A, C3_06600C_A, C3_06610W_A, C3_06670C_A, C3_06680C_A, C3_06690C_A, C3_06750W_A, C3_06760W_A, C3_06830C_A, IML3, C3_06950W_A, C3_07100C_A, C3_07130W_A, C3_07330W_A, C3_07380W_A, C3_07390C_A, C3_07400W_A, C3_07430W_A, C3_07550C_A,
C3_07580W_A, C3_07600W_A, C3_07630C_A, RAD4, C3_07820W_A, C3_07840C_A, VMA6, C4_00080C_A, C4_00230W_A, C4_00320C_A, C4_00330C_A, C4_00390W_A, C4_00410W_A, C4_00640W_A, C4_00660W_A, C4_00750C_A, C4_00770C_A, C4_00810C_A, C4_00820W_A, C4_01140C_A, C4_01280C_A, C4_01300W_A, C4_01600C_A, C4_01800W_A, C4_01820C_A,
C4_01840C_A, C4_01930C_A, C4_02040W_A, C4_02190C_A, C4_02200C_A, C4_02420C_A, PRE7, C4_02770C_A, C4_02780W_A, C4_02880C_A, C4_02920W_A, C4_02930W_A, C4_02960W_A, C4_03160C_A, C4_03170W_A, C4_03190W_A, C4_03290W_A, CPD2, AIF1, C4_03400W_A, C4_03410W_A, C4_03460C_A, C4_03500C_A, C4_03690C_A, C4_03730C_A,
C4_03760W_A, C4_03770W_A, C4_03780C_A, C4_03950C_A, C4_04160W_A, C4_04190C_A, C4_04200C_A, C4_04380C_A, C4_04440W_A, C4_04520W_A, OMA1, C4_04720W_A, C4_04760C_A, C4_04820C_A, C4_04970C_A, C4_05200C_A, PIS1, C4_05400C_A, C4_05730W_A, C4_05790W_A, C4_06170C_A, C4_06180C_A, C4_06690C_A, C4_06910W_A, C4_07060W_A,
C4_07080C_A, C4_07140W_A, C4_07150W_A, C4_07210W_A, C4_07240W_A, C4_07260W_A, C5_00030W_A, C5_00040C_A, C5_00080C_A, C5_00090C_A, C5_00120W_A, C5_00130C_A, C5_00140C_A, C5_00160W_A, C5_00260W_A, C5_00310C_A, C5_00320W_A, C5_00330C_A, C5_00350C_A, C5_00510W_A, C5_00530W_A, C5_00550C_A, C5_00580W_A, C5_00820W_A, C5_00920W_A,
C5_01050C_A, C5_01070C_A, PPR4, C5_01230C_A, C5_01420W_A, C5_01880C_A, C5_01980C_A, C5_02020C_A, C5_02040W_A, DOP1, C5_02110W_A, C5_02190C_A, C5_02210W_A, PRE4, C5_02390C_A, C5_02400W_A, C5_02580W_A, C5_02590C_A, C5_02730C_A, C5_02740W_A, C5_02780W_A, C5_03290C_A, C5_03410C_A, C5_03640W_A, C5_03700C_A,
C5_03800W_A, C5_03960W_A, C5_03970W_A, C5_04140W_A, C5_04260W_A, C5_04340W_A, C5_04350C_A, C5_04380C_A, C5_04480C_A, C5_04530W_A, C5_04690C_A, C5_04720C_A, C5_04920C_A, C5_04990W_A, C5_05020C_A, C5_05210W_A, COR1, C5_05350W_A, C5_05460C_A, C5_05510C_A, C6_00920W_A, C6_00940C_A, C6_01780C_A, C6_02210W_A, C6_03950C_A,
C6_04420W_A, C7_00010C_A, C7_00140C_A, C7_00150W_A, C7_00160C_A, C7_00350C_A, C7_00430W_A, C7_00580C_A, C7_00590W_A, C7_00760C_A, C7_00770W_A, KEX1, C7_01040C_A, C7_01160C_A, C7_01380W_A, C7_01440W_A, C7_01600W_A, C7_01660C_A, C7_01670W_A, C7_01700W_A, C7_02080W_A, C7_02120C_A, C7_02310C_A, C7_02780W_A, DOA10,
C7_03000C_A, C7_03050W_A, C7_03140W_A, C7_03310W_A, C7_03350C_A, C7_03380W_A, C7_03500W_A, C7_03660C_A, C7_03800W_A, C7_03820C_A, C7_03860W_A, C7_03880C_A, C7_03970C_A, C7_03990C_A, C7_04000W_A, SSQ1, C7_04060W_A, C7_04070C_A, C7_04200C_A, C7_04280C_A, SYF2, C7_04310C_A, C7_04320W_A, CAM1, CAM1-1,
CBR1, CCC2, CCE1, CCT2, CCT5, CCT8, CDC10, CDC11, CDC12, CDC13, CDC21, CDC24, CDC3, CDC4, CDC42, CDC46, CDC47, CDC48, CDC54, CDC6, CDC60, CDG1, CFL2, CFL4, CHA1,
CHO1, CHO2, CHS1, CHT1, CLB4, CLG1, COI1, COQ4, COQ5, COQ6, COX11, COX13, COX17, COX19, COX4, COX5, COX6, COX7, COX8, COX9, CPR3, CPR6, CRD2, CRZ2, CR_00010C_A,
CR_00090C_A, CR_00160C_A, CR_00270C_A, CR_00470W_A, CR_00570W_A, CR_00650W_A, CR_00840C_A, CR_00990W_A, CR_01100C_A, CR_01220W_A, CR_01280C_A, CR_01300W_A, CR_01370C_A, CR_01410C_A, ACU1, CR_01780W_A, BIO4, BIO3, CR_01950W_A, CR_02100C_A, FRK1, CR_02380C_A, CR_02390W_A, CR_02500W_A, CR_02620C_A,
CR_02700W_A, CR_02780W_A, CR_02880W_A, MRP21, CR_03110W_A, CR_03120W_A, CR_03190C_A, CR_03400W_A, CR_03470W_A, CR_03480W_A, CR_03530W_A, CR_03870W_A, SEC63, CR_04120C_A, CR_04140W_A, CR_04150W_A, CR_04160C_A, CR_04230W_A, CR_04240C_A, CR_04560C_A, CR_04580W_A, CR_04600W_A, CR_04650W_A, CR_04680C_A, CR_04730W_A,
CR_04820W_A, CR_04830C_A, CR_04850C_A, CR_04860C_A, CR_04870C_A, CR_04970C_A, BIR1, CR_05130C_A, CR_05150W_A, CR_05370W_A, CR_05450C_A, CR_05460W_A, CR_05550C_A, CR_05680C_A, MDM36, CR_05800C_A, CR_05860W_A, VPS75, CR_05900W_A, CR_05970C_A, CR_06070W_A, CR_06330C_A, CR_06500C_A, CR_06530W_A, CR_06580W_A,
CR_06630W_A, CR_06770C_A, CR_07020W_A, CR_07120C_A, CR_07220C_A, CR_07260C_A, CR_07320C_A, CR_07370W_A, CR_07540C_A, FUN30, DBP6, CR_07760W_A, CR_07910C_A, CR_08040W_A, CR_08050C_A, CR_08200C_A, CR_08350W_A, CR_08400C_A, CR_08410W_A, CR_08420W_A, CR_08430W_A, CR_08520C_A, CR_08550W_A, CR_08610W_A, CR_08640C_A,
CR_08740W_A, CR_09100C_A, CR_09110C_A, CR_09150W_A, CR_09240C_A, CR_09330C_A, UBC7, CR_09640C_A, CR_09670C_A, CR_09740W_A, CR_09940W_A, CR_10020C_A, CR_10060W_A, CR_10140W_A, CR_10260W_A, CR_10460W_A, CR_10760C_A, CR_10800C_A, CR_10810C_A, SMD1, CR_10830C_A, CSA1, CSH3, CSM3, CSP1,
CTF1, CTF8, CTN1, CTN3, CUP1, CUP5, CYC1, CYC3, CYP1, CYP5, CYT1, CYT2, DBF4, DBP8, DDI1, DDR48, DED81, DFI1, DHH1, DIT2, DLD1, DLH1, DNM1, DOA1, DOA4,
DPM1, DPM3, DRE2, DTD2, DUR35, DUT1, DYN1, EAF7, ECM18, ECM29, ECM7, EFB1, EFH1, EFT2, EGD2, EHT1, ELC1, EMP24, ENT3, ERF1, ERG10, ERG2, ERG20, ERG24, ERG251,
ERG27, ERG28, ERG4, ERG6, ERP5, ERV1, ERV25, ERV29, ESC4, EXO1, FAA4, FAS1, FAS2, FBP1, FCY24, FDH3, FEN12, FESUR1, FET31, FGR12, FGR15, FGR18, FGR29, FGR34, FLO9,
FLU1, FMA1, FMO2, FRE10, FRE9, FRP1, FRP2, FRS1, FRS2, FTH1, FTR1, FUM12, GAL1, GAL10, GAL4, GAL7, GAR1, GCD11, GCD6, GCD7, GCN1, GCN20, GCV2, GCV3, GDH2,
GDI1, GEF2, GIT3, GLO1, GND1, GPI7, GPR1, GRE2, GRE3, GRS1, GSP1, GST1, GTR1, GTT13, GUA1, GUK1, GUT1, GYP1, GYP5, HAK1, HAL9, HAP3, HAP31, HAP41, HAP42,
HAP43, HBR3, HEM1, HEM15, HGT12, HGT16, HGT2, HGT7, HIS3, HMG1, HMO1, HMT1, HMX1, HNM1, HNT2, HOS3, HPA2, HSL1, HSP104, HSP12, HSP60, HSP78, HSP90, HST1, HSX11,
HTA1, HTA3, HWP2, HYR1, HYS2, HYU1, IDH1, IDH2, IDP2, IFM1, IFR1, IFU5, IMG2, IMH3, IML2, IMP2, IMP4, INO1, INT1, IPK2, IQG1, IRR1, ITR1, ITS1, ITS2,
JEN2, KAR2, KAR3, KGD1, KGD2, KIN2, KIN3, KIP2, KNS1, KRS1, LAB5, LAT1, LCB2, LHP1, LPD1, LSC1, LSC2, LSM6, MAF1, MAK5, MAM33, MBF1, MCD1, MCD4, MCI4,
MCM2, MCM3, MCT1, MCU1, MDH1, MDH1-1, MDJ1, MDN1, MEC3, MEF2, MEP1, MES1, MET10, MET18, MET6, MGE1, MGM101, MIA40, MIG1, MIS11, MIS12, MIT1, MLC1, MLH1, MLT1,
MPH1, C5_01700W_A, MPS1, MRP2, MRP20, MRPL19, MRPL27, MRPL33, MRPL40, MRPL6, MRS4, MRS7, MRV1, MRV5, MRV6, MSB1, MSF1, MSH6, MSI3, MSN5, MSS116, MSS51, MST1, MTLA1, MTLALPHA2,
MTM1, MTO1, MTS1, MVD, MXR1, MYO2, MYO5, NAD6, NAP1, NAT2, NCE102, NCP1, NDE1, NDH51, NHP2, NIK1, NIP100, NMA111, NOC2, NOP1, NOP10, NOP13, NOP4, NOP6, NPL3,
NRG2, NSA2, NUC2, NUO2, OBPA, OBPALPHA, OFI1, OP4, OPI3, PAM16, PAM18, PAN1, PAPALPHA, PCK1, PDA1, PDB1, PDI1, PDS5, PDX1, PEP1, PEP8, PES1, PET100, PET9, PEX5,
PFY1, PGA14, PGA19, PGA33, PGA37, PGA59, PGA6, PGA63, PGA7, PHB2, PHO100, PHO13, PHO84, PHO88, PIM1, PIN3, PLD1, PMA1, PMT2, POL1, POL2, POL3, POL30, POL32, POR1,
PPR1, PPZ1, PR26, PRE1, PRE10, PRE3, PRE5, PRE6, PRE8, PRE9, PRI2, PRK1, PRP8, PRS, PRS5, PSD1, PSF3, PST1, PST2, PST3, PTC4, PTC5, PTC6, PTC7, PUP1,
PUP3, PUT1, PWP2, PXA2, PXP2, PYC2, PZF1, QCR2, QCR7, QCR8, QCR9, RAD32, RAD50, RAD51, RAD57, RAD6, RAD7, RAP1, RBP1, RBR1, RBR2, RBT5, RCA1, RCK2, RCT1,
RDH54, RDI1, RDN18, RDN25, RDN5, REV3, RFA2, RFC5, RHD1, RHD3, RIA1, RIB4, RIB5, RIM21, RIO2, RIP1, RIT1, RMT2, RNA1, RNH35, RNR3, RPA190, RPC11, RPC19, RPC40,
RPF1, RPF2, RPL5, RPN10, RPN3, RPN4, RPN5, RPN7, RPN8, RPO26, RPR1, RPR2, RPS3, RPT1, RPT2, RPT4, RPT6, RRP15, RSM22, RTA3, RUB1, RVS161, SAH1, SAM35, SAM51,
SAP4, SAS10, SCR1, SCW11, SDA1, SDH2, SDS24, SEC13, SEC14, SEC18, SEC23, SEC26, SEC4, SEC61, SEC62, SEC7, SEF1, SEF2, SEN1, SES1, SET3, SET6, SFP1, SFT2, SGE1,
SGT1, SGT2, SHA3, SHM1, SHP1, SIK1, SIT1, SIT4, SLC1, SLP2, SMC1, SMC3, SMD3, SMF12, SMF3, SMP3, SMT3, SMX4, SNF1, SNO1, SNZ1, SOD1, SOD3, SOD4, SOD5,
SOD6, SOL3, SPC2, SPE1, SPF1, SPR3, SRB1, SSA2, SSB1, SSC1, SSF1, SSH1, SSU1, SSY1, SSZ1, STB3, STB5, STE13, STE24, STF2, STT3, SUI2, SUL2, SUN41, SUT1,
SWE1, SWI6, SYS1, TAL1, TAR1, TAZ1, TEF1, TEF2, TEF4, TEN1, TERT, TFA1, TFS1, THS1, TIF, TIF11, TIF34, TIF5, TIM10, TIM12, TIM13, TIM17, TIM23, TIM50, TIM54,
TIM8, TIM9, TMA19, TOM1, TOM20, TOM22, TOM40, TOM7, TOP2, TOS4, TPM2, TRK1, TRM9, TRP99, TRX1, TRY6, TTR1, TUB1, TUB2, TUF1, UBA1, UBC15, UBC4, UBP6, ULP1,
URA2, URA4, URA5, URA6, UTP13, VAC8, VAM3, VAN1, VMA10, VMA2, VMA4, VPS1, WBP1, WH11, WRS1, YAH1, YBL053, YCG1, YCP4, YDJ1, YHB1, YIM1, YKT6, YNK1, YOR1,
YPT1, YPT31, YPT52, YTM1, ZCF2, ZCF21, ZCF22, ZNC1, ZUO1

Systematic name: C5_00670C_A
Product: Hms1p
